Automatic matches of the figure's words to Homo sapiens gene names (unchecked): LDHA, IL6, ARG1, APOC2, MTOR, STAT3, IFNG, IL10, IL4

Caption: Diagram illustrating the impact of lactate within the tumor microenvironment on various immune cells. It shows lactate uptake via MCT1 and GPR81, leading to M2 polarization with related pathways and effects like cytokine production and cell differentiation. The lower section outlines immune cell types like T cells, macrophages, and dendritic cells with corresponding proliferation, differentiation, and suppressive functions influenced by lactate. Arrows indicate increases or decreases in activity or production
Paper: Lactylation and antitumor immunity. Biao Yang, et al. Front Immunol. 2025;16(NA). PMC12571743, F2
Pathway figure: Diagram illustrating the impact of lactate within the tumor microenvironment on various immune cells
